AP2-like factor, ANT lineage
KEGG ortholog K09285
Symbol: OVM, ANT

[Functional classification]
- KEGG Orthology (KO) > Brite Hierarchies > Protein families: genetic information processing > Transcription factors
- Transcription factors > Eukaryotic type > Other transcription factors > AP2/ERF

[Genes in model organisms]
- Arabidopsis thaliana (thale cress): ADAP, PLT2, AT1G72570, WRI4, AT2G41710, PLT1, ANT, AIL6, BBM, AIL5, AIL7
- Oryza sativa japonica (Japanese rice): 4325035, 4329975, 4332156, 4332640, 4334257, 4337245, RLA1, 4341722, 4342308, 4345697, 4347101, 4350315, 9266143, 9268480

[References]
- Klucher KM et al. The AINTEGUMENTA gene of Arabidopsis required for ovule and female gametophyte development is related to the floral homeotic gene APETALA2. Plant Cell 8:137-53 (1996) PMID:8742706
- Boutilier K et al. Ectopic expression of BABY BOOM triggers a conversion from vegetative to embryonic growth. Plant Cell 14:1737-49 (2002) doi:10.1105/tpc.001941
- Sakuma Y et al. DNA-binding specificity of the ERF/AP2 domain of Arabidopsis DREBs, transcription factors involved in dehydration- and cold-inducible gene expression. Biochem Biophys Res Commun 290:998-1009 (2002) doi:10.1006/bbrc.2001.6299
